EC 1.3.1.74: 2-alkenal reductase [NAD(P)(+)]

Other names: 2-alkenal reductase; NAD(P)H-dependent alkenal/one oxidoreductase; NADPH:2-alkenal alpha,beta-hydrogenase
Class: Oxidoreductases (EC 1.-.-.-) > Acting on the CH-CH group of donors (EC 1.3.-.-) > With NAD(+) or NADP(+) as acceptor (EC 1.3.1.-)
Reaction catalysed:
- an n-alkanal + NAD(+) = an alk-2-enal + NADH + H(+)
- an n-alkanal + NADP(+) = an alk-2-enal + NADPH + H(+)
Rhea reactions: an n-alkanal + NAD(+) = an alk-2-enal + NADH + H(+) (RHEA:13733); an n-alkanal + NADP(+) = an alk-2-enal + NADPH + H(+) (RHEA:13737)
Comments:
- Highly specific for 4-hydroxynon-2-enal and non-2-enal.
- Alk-2-enals of shorter chain have lower affinities.
- Exhibits high activities also for alk-2-enones such as but-3-en-2-one and pent-3-en-2-one.
- Inactive with cyclohex-2-en-1-one and 12-oxophytodienoic acid.
- Involved in the detoxification of alpha,beta-unsaturated aldehydes and ketones (cf. EC 1.3.1.102).

Swiss-Prot proteins (9 in 8 organisms):
- Arabidopsis thaliana (Mouse-ear cress): AER (Q39172), P2 (Q39173)
- Bos taurus (Bovine): PTGR1 (Q3SZJ4)
- Cavia porcellus (Guinea pig): Ptgr1 (Q9EQZ5)
- Homo sapiens (Human): PTGR1 (Q14914)
- Mus musculus (Mouse): Ptgr1 (Q91YR9)
- Oryctolagus cuniculus (Rabbit): PTGR1 (Q28719)
- Rattus norvegicus (Rat): Ptgr1 (P97584)
- Sus scrofa (Pig): PTGR1 (Q29073)
